Pathway figure: Proposed model for the involvement of TRIP in the TNF-induced inflammatory response
Paper: Tumor Necrosis Factor (TNF) Receptor-associated Factor (TRAF)-interacting Protein (TRIP) Negatively Regulates the TRAF2 Ubiquitin-dependent Pathway by Suppressing the TRAF2-Sphingosine 1-Phosphate (S1P) Interaction. Eui-Soon Park, et al. J Biol Chem. 2015 Apr 10;290(15):9660-9673. PMC4392267, F8
Possible Homo sapiens genes, matched automatically to the figure's text: TNF, TRADD, SPHK1, TRAF2, IK, IL6, IL1B

Caption: Proposed model for the involvement of TRIP in the TNF-induced inflammatory response. Black arrows, activation signals; red dashed bars, inhibition signals.
